N-(2-(4-hydroxyphenyl)ethyl)-2-(2,5-dimethoxyphenyl)-3-(3-methoxy-4-hydroxyphenyl)acrylamide
Homo sapiens, Comparative Toxicogenomics Database, MeSH C562255

N-(2-(4-hydroxyphenyl)ethyl)-2-(2,5-dimethoxyphenyl)-3-(3-methoxy-4-hydroxyphenyl)acrylamide results in decreased expression of protein:
- CCND1, CDK2 (PMID 21835169)

N-(2-(4-hydroxyphenyl)ethyl)-2-(2,5-dimethoxyphenyl)-3-(3-methoxy-4-hydroxyphenyl)acrylamide results in increased expression of protein:
- CDKN1B (PMID 21835169)

N-(2-(4-hydroxyphenyl)ethyl)-2-(2,5-dimethoxyphenyl)-3-(3-methoxy-4-hydroxyphenyl)acrylamide results in decreased phosphorylation of protein:
- RB1 (PMID 21835169)
